Candidate Homo sapiens genes, from OCR of the figure and alias matching: MAL, CIT, CAT

Caption: Flux values marked in blue are the ones that were found to be same throughout the simulation under combined activity of Rubisco carboxylase and oxygenase. Similar to what we found under Rubisco carboxylase activity, same interlink was observed between chloroplastic GS and Mal-2OG transporter; chloroplastic ammonia transporter (x_am_tx) and chloroplastic Glu-Gln (the flux values increased due to photorespiration). In addition, the reactions of the peroxisome also were involved. (a) Fluxes through various transporters when flux through the chloroplastic ammonia transporter (ex_ammonia_tx) was set at 0 and 1 flux unit. (b) Fluxes through various transporters when flux through the chloroplastic ammonia transporter (ex_ammonia_tx) was set at 4 flux unit.
Paper: Revisiting the chlorophyll biosynthesis pathway using genome scale metabolic model of Oryza sativa japonica. Ankita Chatterjee, et al. Sci Rep. 2015;5:14975. PMC4595741, Figure 3
Pathway figure: Revisiting the chlorophyll biosynthesis pathway using genome scale metabolic model of Oryza sativa japonica
